Relations of Homo sapiens SNRPB in Comparative Toxicogenomics Database, through Pathway Commons
Pathway Commons computed the links between genes from records about chemicals. Many just mean that two genes share a chemical or a treatment in the cited papers.

SNRPB has its state changed by AQP7 [PMID 11972053, 32406909]; AQP9 [PMID 11972053, 19341753, 32406909]; AS3MT [PMID 28537708, 32406909]; CTSL [PMID 23968587, 32406909]; GSTO1 [PMID 16930657, 32406909]; PNP [PMID 12928150, 19248796, 32406909]; SLCO1B1 [PMID 16479312, 32406909].
SNRPB is affected by 17beta-estradiol [PMID 19167446]; Arsenic Trioxide [PMID 25258189]; CD437 [PMID 12958071]; CGP 52608 [PMID 28238834]; Delta(9)-tetrahydrocannabinol [PMID 29691375]; Enterolactone [PMID 19167446]; Selenium [PMID 19244175]; Vitamin E [PMID 19244175]; Yessotoxin [PMID 30679557]; aflatoxin B1 [PMID 27153756]; all-trans-retinoic acid [PMID 17218384]; aristolochic acid A [PMID 33212167]; arsenite(3-) [PMID 32406909]; atrazine [PMID 22378314]; benzo[a]pyrene [PMID 27901495]; bisphenol A [PMID 29275510]; bisphenol F [PMID 31601247, 34186270]; calcitriol [PMID 12798352]; cisplatin [PMID 33545341]; clozapine [PMID 34122009]; cobalt dichloride [PMID 19376846]; coumestrol [PMID 19167446]; hydralazine [PMID 17183730]; ivermectin [PMID 32959892]; lead(0) [PMID 19921347, 28903495].
SNRPB is affected by methotrexate [PMID 24449571]; nickel sulfate [PMID 18651567]; ribonucleotide; sodium arsenite [PMID 34032870]; sunitinib [PMID 31533062]; temozolomide [PMID 31758290]; valproic acid [PMID 17183730, 23179753, 27188386].
SNRPB is in a complex with G3BP1; RORA.